Relations of Homo sapiens POLR2L in Comparative Toxicogenomics Database, through Pathway Commons
Gene-to-gene relations here were derived automatically, often by joining two papers through a shared chemical. They need not mean that one gene acts on the other.

POLR2L has its state changed by AQP7 [PMID 11972053, 32406909]; AQP9 [PMID 11972053, 19341753, 32406909]; AS3MT [PMID 28537708, 32406909]; CTSL [PMID 23968587, 32406909]; GSTO1 [PMID 16930657, 32406909]; PNP [PMID 12928150, 19248796, 32406909]; SLCO1B1 [PMID 16479312, 32406909].
POLR2L is affected by 5-aza-2'-deoxycytidine [PMID 23300844]; N(alpha)-methyl-L-tryptophan [PMID 31054353]; Resveratrol [PMID 23557933]; aristolochic acid A [PMID 33212167]; arsenite(3-) [PMID 32406909]; benzo[a]pyrene [PMID 27901495]; bisphenol A [PMID 30903817]; cisplatin [PMID 23300844]; cobalt dichloride [PMID 19376846, 24386269]; copper(II) sulfate [PMID 19549813]; cyclosporin A [PMID 25562108]; cylindrospermopsin [PMID 24921660]; dexamethasone [PMID 25047013]; diazinon [PMID 22964155]; diethylstilbestrol [PMID 36621641]; disodium selenite [PMID 18175754]; doxorubicin [PMID 29803840]; fulvestrant [PMID 31601247]; hydralazine [PMID 17183730]; ivermectin [PMID 32959892]; phenobarbital [PMID 19159669]; sodium arsenite [PMID 28595984, 29361514, 34032870]; sunitinib [PMID 31533062]; valproic acid [PMID 17183730, 23179753, 25979313, 27188386, 28001369, 29154799].
POLR2L is in a complex with G3BP1.